In the aerobic bacterium Pseudomonas denitrificans, the  biosynthetic pathway to vitamin B12, featuring an  oxygen-requiring step, has been established (for reviews, see refs
Biosynthesis of vitamin B12: Factor IV, a new  intermediate in the anaerobic pathway. A. Ian Scott, et al. Proc Natl Acad Sci U S A. 1996 Dec 10;93(25):14316-14319. PMC26128, S1

In the aerobic bacterium Pseudomonas denitrificans, the biosynthetic pathway to vitamin B12, featuring an oxygen-requiring step, has been established (for reviews, see refs. and ), but it is now clear that a second, anaerobic route to corrin has existed in nature for ca. 4 billion years (, ). Thus, the obligate anaerobes, such as methanogenic bacteria, and the semianaerobic Propionibacterium shermanii are able to synthesize B12 by processes that differ at several pivotal steps from the aerobic pathway. The Ps. denitrificans route uses a two-stage ring contraction sequence on the metal-free substrate precorrin-3, using O2 () to fashion γ-lactone and tertiary hydroxyl functions at C-1 and C-20 in precorrin-3x (Scheme ) as a prelude to a pinacol-like rearrangement, whereas cobalt is inserted late, i.e., not until all S-adenosylmethionine (AdoMet)-derived methyl groups are in place and amidation of the carboxylates has begun (, ).
